Regulon: NagR regulon
Organism: Lactobacillus sakei subsp. sakei 23K
Source: RegPrecise 3
Regulator type: Transcription factor
Size: 5 genes in 4 operons
Method: comparative genomics reconstruction; positions are relative to the first gene's start codon
Biological process: N-acetylglucosamine utilization
Effector: N-acetylglucosamine-6-phosphate
Regulator family: GntR/Others
Regulator locus tag: LSA1587
Regulog: NagR - Lactobacillaceae

Regulated operons:
Operon nagB
  Site: TAATTGGACTATACCAATGG at -55 (score 5.2)
  nagB (LSA0417): Glucosamine-6-phosphate deaminase (EC 3.5.99.6)
Operon nagE
  Sites: TATACGGTATAGACCAAAAT at -150 (score 5.3); TTAAAGGTCTATACCAACTA at -95 (score 5.1)
  nagE (LSA0060): N-acetylglucosamine and glucose PTS, EIICBA
Operon glmS
  Sites: ACTCAGGGCTATACCAATGT at -137 (score 4); TAATTGAAATATACCAATAA at -114 (score 5.4)
  glmS (LSA1355): Glucosamine--fructose-6-phosphate aminotransferase [isomerizing] (EC 2.6.1.16)
Operon nagA-nagR
  Site: TTTTTGGTCTATACCATTTA at -56 (score 5.7)
  nagA (LSA1588): N-acetylglucosamine-6-phosphate deacetylase (EC 3.5.1.25)
  nagR (LSA1587): Transcriptional regulator of N-Acetylglucosamine utilization, GntR family
